DYRK1A+DYRK1B complex

Organism: Homo sapiens

Subunits
Dual specificity tyrosine-phosphorylation-regulated kinase 1A (DYRK1A, UniProt Q13627), EC 2.7.12.1. May play a role in a signaling pathway regulating nuclear functions of cell proliferation. Phosphorylates serine, threonine and tyrosine residues in its sequence and in exogenous substrates
Dual specificity tyrosine-phosphorylation-regulated kinase 1B (DYRK1B, UniProt Q9Y463), EC 2.7.12.1. Dual-specificity kinase which possesses both serine/ threonine and tyrosine kinase activities. Enhances the transcriptional activity of TCF1/HNF1A and FOXO1. Inhibits epithelial cell migration. Mediates colon carcinoma cell survival in mitogen-poor environments

Reactions it takes part in
Suppressor of fused homolog (SUFU) + DYRK1A+DYRK1B complex => Zinc finger protein GLI1